A drug

## Properties
Formula: C6462H9984N1704O2016S44
Exact mass: 145119.8822
Mol weight: 145209.56
Type: Peptide Monoclonal antibody
Sequence: (Heavy chain) EVPLVESGGG LVQPGGSLRL SCAVSGFTFS NYGMVWVRQA PGKGLEWVAY IDSDGDNTYY RDSVKGRFTI SRDNAKSSLY LQMNSLRAED TAVYYCTTGI VRPFLYWGQG TLVTVSSAST KGPSVFPLAP CSRSTSESTA ALGCLVKDYF PEPVTVSWNS GALTSGVHTF PAVLQSSGLY SLSSVVTVPS SSLGTKTYTC NVDHKPSNTK VDKRVESKYG PPCPPCPAPE FLGGPSVFLF PPKPKDTLMI SRTPEVTCVV VDVSQEDPEV QFNWYVDGVE VHNAKTKPRE EQFNSTYRVV SVLTVLHQDW LNGKEYKCKV SNKGLPSSIE KTISKAKGQP REPQVYTLPP SQEEMTKNQV SLTCLVKGFY PSDIAVEWES NGQPENNYKT TPPVLDSDGS FFLYSRLTVD KSRWQEGNVF SCSVMHEALH NHYTQKSLSL SLGK (Light chain) DIQMTQSPSS LSASVGDRVT ITCKSSQSLV GASGKTYLYW LFQKPGKAPK RLIYLVSTLD SGIPSRFSGS GSGTEFTLTI SSLQPEDFAT YYCLQGTHFP HTFGQGTKLE IKRTVAAPSV FIFPPSDEQL KSGTASVVCL LNNFYPREAK VQWKVDNALQ SGNSQESVTE QDSKDSTYSL SSTLTLSKAD YEKHKVYACE VTHQGLSSPV TKSFNRGEC (Disulfide bridge: H22-H96, H131-L219, H144-H200, H223-H'223, H226-H'226, H258-H318, H364-H422, H'22-H'96, H'131-L-219, H'144-H'200, H'258-H'318, H'364-H'422, L23-L93, L139-L199, L'23-L'93, L'139-L'199)

## Efficacy
Autoimmune disease treatment, Anti-Fc receptor antibody

## Diseases
Generalized myasthenia gravis (anti-acetylcholine receptor or anti-muscle specific tyrosine kinase antibody positive)

## Targets
FCGRT

Name of this drug: Rozanolixizumab (USAN/INN)
KEGG drug D12182
Also called: Rozanolixizumab (genetical recombination) (JAN); rozanolixizumab-noli; Rystiggo (TN)

## Classification
Anatomical Therapeutic Chemical (ATC) classification > L ANTINEOPLASTIC AND IMMUNOMODULATING AGENTS > L04 IMMUNOSUPPRESSANTS > L04A IMMUNOSUPPRESSANTS > L04AG Monoclonal antibodies > L04AG16 Rozanolixizumab
USP drug classification > Antimyasthenic Agents > Rozanolixizumab
Therapeutic category of drugs in Japan > 6  Agents against pathologic organisms and parasites > 63  Biological preparations > 639  Miscellaneous > 6399  Others
Target-based classification of drugs > Not elsewhere classified > Organismal systems > Immune system > FCGRT
New drug approvals in the USA [br08319.html] > New molecular entities and new therapeutic biological products
New drug approvals in Europe [br08329.html] > European public assessment reports (EPAR) authorised medicine
New drug approvals in Japan [br08318.html] > Drugs with new active ingredients
New drug approvals in the USA, Europe and Japan [br08328.html] > Approval dates by FDA, EMA and PMDA
Pharmacogenomic biomarkers [br08341.html] > Somatic variations in targeted cancer therapies

## Comment
Therapeutic category: 6399
ATC code: L04AG16
Product: D12182<JP/US>

## Cross-references
CAS: 1584645-37-3
PubChem: 497620595
